The role of miR-19b in the inhibition of endothelial cell apoptosis and its relationship with coronary artery disease
The role of miR-19b in the inhibition of endothelial cell apoptosis and its relationship with coronary artery disease. Yong Tang, et al. Sci Rep. 2015;5:15132. PMC4602285, F7

Positive feedback was noted between miR-19b and TNF-α. miR-19b was significantly downregulated following 24 h of TNF-α treatment. The down-regulation of miR-19b alleviated its inhibition of TNF, which is the target gene of miR-19b, resulting in increased TNF-α expression. miR-19b plays a significant role in the attenuation of TNF-α-induced HUVEC apoptosis via the Apaf1/caspase pathway, which functions independently of apoptosis.

Candidate Homo sapiens genes, from OCR of the figure and alias matching: APAF1, CASP7, CASP3, PTEN
